Protocatechuatealdehyde (cpd02500) in ModelSEED biochemistry

formula C8H8O3, charge 0, mass 152.0; SMILES O=CCc1ccc(O)c(O)c1; InChIKey IADQVXRMSNIUEL-UHFFFAOYSA-N

Synonyms: (3,4-dihydroxyphenyl)acetaldehyde; 2-(3,4-dihydroxyphenyl)ethanal; 3,4-Dihydroxyphenylacetaldehyde; 3,4-dihydroxyphenylacetaldehyde; DOPAL

KEGG C04043; MetaCyc 34-DIHYDROXYPHENYLACETALDEHYDE; ChEBI 27978; BiGG 34dhpac

Formed in:
- H2O + O2 + Dopamine => NH3 + H2O2 + Protocatechuatealdehyde (rxn02993, EC 1.4.3.21, 1.4.3.4)
- Protocatechuatealdehyde [inside] <=> Protocatechuatealdehyde [outside] (rxn07972)
- 3,4-dihydroxyphenyl-beta-hydroxypropionyl-coa <=> Acetyl-CoA + Protocatechuatealdehyde (rxn12240)
- H+ + 3-(3,4-Dihydroxyphenyl)pyruvate => CO2 + Protocatechuatealdehyde (rxn25957)
- H2O + O2 + H+ + L-Dopa => CO2 + NH3 + H2O2 + Protocatechuatealdehyde (rxn41184, EC 4.1.1.107)
Consumed in:
- H2O + NAD + Protocatechuatealdehyde => NADH + 2 H+ + Homoprotocatechuate (rxn02364, EC 1.2.1.29, 1.2.1.3)
- H2O + NADP + Protocatechuatealdehyde => NADPH + 2 H+ + Homoprotocatechuate (rxn02365, EC 1.2.1.5)
- Dopamine + Protocatechuatealdehyde => H2O + (S)-Norlaudanosoline (rxn02858, EC 4.2.1.78)
- H2O + NAD + Protocatechuatealdehyde <=> NADH + Protocatechuate (rxn12242)